Organism: Escherichia coli K-12 MG1655
General function: transcription, DNA-templated
Specific function: Acts as a global negative controlling element, employing Fe(2+) as a cofactor to bind the operator of the repressed genes. Regulates the expression of several outer-membrane proteins including the iron transport operon.

Gene Ontology:
Function: cytoplasm; DNA binding; sequence-specific DNA binding transcription factor activity; transcription, DNA-templated; zinc ion binding

Protein: Ferric uptake regulation protein (fur, b0683, UniProt P0A9A9)